Apoptosis leads to Decrease, facial prominence outgrowth
Key event relationship 2792, AOP-Wiki
Upstream event: Apoptosis
Downstream event: Decrease, facial prominence outgrowth

Taxa (evidence): mouse (high)
Life stages: Embryo (high)
Sex: Unspecific

Part of:
- Antagonism of Smoothened receptor leading to orofacial clefting (AOP 460)
- Decrease, GLI1/2 target gene expression leads to orofacial clefting (AOP 491)

Description:
The development of the face occurs early in embryogenesis and involves precise coordination of multiple tissues. The oropharyngeal membrane appears early in the 4th week of gestation and gives rise to the frontonasal process and the 1st pharyngeal arch. The frontonasal process is derived from the neural crest and in turn gives rise to two medial nasal process and two lateral nasal processes that later fuse and form the intermaxillary process. The pharyngeal arch is derived from mesoderm and the neural crest. It gives rise to two mandibular process and two maxillary processes (Som and Naidich 2013). These processes are comprised of mesenchymal cells from neural crest migration and the craniopharyngeal ectoderm and are coated in an epithelium (Ferguson 1988). The upper lip is formed during weeks 5-7 when the maxillary processes grow towards the midline and fuse intermaxillary process that have formed the philtrum and columella (Warbrick 1960, Kim, Park et al. 2004). The palate develops between week 6-12 from a median palatine process and a pair of lateral palatine processes. The primary palate is formed from the posterior extension of the intermaxillary process. The lateral palatine processes arise as medial mesenchymal processes from both maxillary processes. These processes initially grow inferiorly until the tongue is pulled downwards by the elongation of the maxilla and mandible. Once above the tongue, the lateral processes grow medially until they make contact and fuse (Som and Naidich 2014). For normal facial development and growth coordinated multivariate signaling is required. For example, retinoic acid, BMP, FGF, and SHH signal together to control facial growth (Liu, Rooker et al. 2010). SHH is an important modulator of epithelial-mesenchyme interaction (EMi) during development. SHH has been shown to regulate growth and formation of the palatal shelves prior to elevation and fusion (Rice, Connor et al. 2006). During development, SHH ligand is secreted by the epithelium into the underlying mesenchyme. This causes a gradient of signaling where mesenchyme proximal to the epithelium is exposed to higher concentrations of SHH than more distal cells (Cohen, Kicheva et al. 2015). Disruption of SHH during critical windows of development is believed to work in an EMi dependent, but epithelial-mesenchyme transition (Emt) independent manner. OFCs caused by disruption to SHH are believed to be due to a decrease in cellular proliferation and an increase in apoptosis leading to a decrease in tissue outgrowth and the failure of the facial processes to meet and fuse (Lipinski, Song et al. 2010, Heyne, Melberg et al. 2015). In mice, zones of apoptosis within the fusing epithelium of the medial nasal process and the lateral nasal process have been identified (Gaare and Langman 1977). These regions have been shown to be nonproliferative and are actively undergoing apoptosis (Jiang, Bush et al. 2006, Song, Li et al. 2009, Ferretti, Li et al. 2011). These studies demonstrate the importance of apoptosis in orofacial development and indicate that dysregulation of this process could result in OFC formation.

Evidence collection:
Pubmed was used as the primary database for evidence collection. Searches are organized by the date and search terms used in the supplementary table. Search results were initially screened through review of the title and abstract for potential for data relating cellular death (apoptosis) and outgrowth. Each selected publication and its’ data were then examined to determine if support or lack thereof existed for this KER. Papers that did not show any data relating to this KER were discarded. The search terms used are organized below in Table 1.
Table 1: KER 2792 literature search

Biological plausibility:
There is a high biological plausibility that increased apoptosis would lead to decreased facial prominence outgrowth.

Empirical evidence:
- In vitro
- None found in search
- In vivo
- Wnt1-Cre;Smon/c have increased apoptosis in the mandibular arch compared to wild type at E9.5, E 10.5. This is combination with a decrease in proliferation at E11.5 leads to a decrease in outgrowth of the process (Jeong, Mao et al. 2004).
- Chick embryos exposed to 200ul of 10% ethanol with an additional 20ul of 1% ethanol at stage 9-10 display a reduction in the growth of the frontonasal prominence, hypoplastic branchial arches, and increased apoptosis in cranial neural crest cells. Treatment with antibodies that block SHH signalling had the same impact as ethanol exposure supporting that ethanol exposure reduces shh signalling (Ahlgren, Thakur et al. 2002).

Uncertainties and inconsistencies:
Further studies are needed to expand our understanding of the role that apoptosis plays in orofacial development and cleft formation.

Known modulating factors:
Modulating Factor (MF) | MF Specification | Effect(s) on the KER | Reference(s)
Insufficient evidence | | |

Quantitative understanding:
The quantitative understanding of this relationship is low. No studies were found to exist to address dose response or time-scale data. Further work is needed to address these questions and create a better understanding of this relationship.

Response-response relationship:
Insufficient evidence

Time scale:
Insufficient evidence

Feedback loops:
Insufficient evidence

Taxonomic applicability:
The relationship between an increase in apoptosis and a decrease in palatal shelf outgrowth has been shown in mice models as detailed in the empirical evidence section. The relationship is biologically plausible in human, but to date no specific experiments have addressed this question. The SHH pathway is well understood to be fundamental to proper embryonic development and that aberrant SHH signaling during embryonic development can cause birth defects including orofacial clefts (OFCs). For this reason, this KER is applicable to the embryonic stage with a high level of confidence.

References:
Ahlgren, S. C., V. Thakur and M. Bronner-Fraser (2002). "Sonic hedgehog rescues cranial neural crest from cell death induced by ethanol exposure." Proc Natl Acad Sci U S A 99(16): 10476-10481.
Cohen, M., A. Kicheva, A. Ribeiro, R. Blassberg, K. M. Page, C. P. Barnes and J. Briscoe (2015). "Ptch1 and Gli regulate Shh signalling dynamics via multiple mechanisms." Nature Communications 6(1): 6709.
Ferguson, M. W. (1988). "Palate development." Development 103 Suppl: 41-60.
Heyne, G. W., C. G. Melberg, P. Doroodchi, K. F. Parins, H. W. Kietzman, J. L. Everson, L. J. Ansen-Wilson and R. J. Lipinski (2015). "Definition of critical periods for Hedgehog pathway antagonist-induced holoprosencephaly, cleft lip, and cleft palate." PLoS One 10(3): e0120517.
Jeong, J., J. Mao, T. Tenzen, A. H. Kottmann and A. P. McMahon (2004). "Hedgehog signaling in the neural crest cells regulates the patterning and growth of facial primordia." Genes Dev 18(8): 937-951.
Kim, C. H., H. W. Park, K. Kim and J. H. Yoon (2004). "Early development of the nose in human embryos: a stereomicroscopic and histologic analysis." Laryngoscope 114(10): 1791-1800.
Lan, Y. and R. Jiang (2009). "Sonic hedgehog signaling regulates reciprocal epithelial-mesenchymal interactions controlling palatal outgrowth." Development 136(8): 1387-1396.
Lipinski, R. J., C. Song, K. K. Sulik, J. L. Everson, J. J. Gipp, D. Yan, W. Bushman and I. J. Rowland (2010). "Cleft lip and palate results from Hedgehog signaling antagonism in the mouse: Phenotypic characterization and clinical implications." Birth Defects Res A Clin Mol Teratol 88(4): 232-240.
Liu, B., S. M. Rooker and J. A. Helms (2010). "Molecular control of facial morphology." Semin Cell Dev Biol 21(3): 309-313.
Rice, R., E. Connor and D. P. C. Rice (2006). "Expression patterns of Hedgehog signalling pathway members during mouse palate development." Gene Expression Patterns 6(2): 206-212.
Som, P. M. and T. P. Naidich (2013). "Illustrated review of the embryology and development of the facial region, part 1: Early face and lateral nasal cavities." AJNR Am J Neuroradiol 34(12): 2233-2240.
Som, P. M. and T. P. Naidich (2014). "Illustrated review of the embryology and development of the facial region, part 2: Late development of the fetal face and changes in the face from the newborn to adulthood." AJNR Am J Neuroradiol 35(1): 10-18.
Warbrick, J. G. (1960). "The early development of the nasal cavity and upper lip in the human embryo." J Anat 94(Pt 3): 351-362.